Organism: Homo sapiens
Source: DisGeNet, disease

Members (2):
- KRT14, KRT5

Category: Epidermolysis bullosa simplex with mottled pigmentation